microRNA: mmu-miR-199a-5p
Species: Mus musculus
Database: miRTarBase
Content: experimentally tested microRNA to target interactions; genes are those of the organism named

Repressed targets with strong evidence (4):
- Sirt1 (sirtuin 1): Luciferase reporter assay, Western blot (site GGACAGUUAACUUUUUAAACACUGGC); Immunoblot, Luciferase reporter assay, qRT-PCR, Western blot; Luciferase reporter assay, Western blot, Other, Immunoblot, Immunocytochemistry, Immunohistochemistry, Immunoprecipitaion, qRT-PCR; Luciferase reporter assay, Western blot, Other, Immunoblot, Immunocytochemistry, Immunohistochemistry, Immunoprecipitaion, qRT-PCR (site gacuuaacuuuuuuaaacacuggc, gacuuaacuuuuuuaatgtgaccc); PMID 19265035, 26018046, 33391511, 26344767
- Hif1a (hypoxia inducible factor 1, alpha subunit): Luciferase reporter assay, Western blot (site GUUGGUUAUUUUUGGACACUGGU); Luciferase reporter assay, Western blot, Other, Immunoblot, Immunocytochemistry, Immunohistochemistry, Immunoprecipitaion, qRT-PCR (site guugguuauuuuuggacacuggu, guugguuauuuuuggtgtgaccu); PMID 19265035, 26344767
- Ccnb1 (cyclin B1): Luciferase reporter assay, qRT-PCR, Western blot; PMID 27833853
- Ccn2 (cellular communication network factor 2): Immunohistochemistry, In situ hybridization, qRT-PCR, Western blot; PMID 27662798

Weak evidence from HITS-CLIP, PMID 19536157 (1):
Dusp18

Weak evidence from HITS-CLIP, PMID 21258322 (8):
- Clic5 (chloride intracellular channel 5)
- Dsg2 (desmoglein 2)
- Impg2 (interphotoreceptor matrix proteoglycan 2)
- Maoa (monoamine oxidase A)
- Ms4a6c (membrane-spanning 4-domains, subfamily A, member 6C)
- Npbwr1 (neuropeptides B/W receptor 1)
- Sumf2 (sulfatase modifying factor 2)
- Zfp937 (zinc finger protein 937)

Weak evidence from HITS-CLIP, PMID 23142080 (8):
- Pus7 (pseudouridylate synthase 7)
- Nucb1 (nucleobindin 1)
- Crem (cAMP responsive element modulator)
- Xtbd1 (XRN2 binding domain containing 1)
- Hcn1 (hyperpolarization activated cyclic nucleotide gated potassium channel 1)
- Akna (AT-hook transcription factor)
- Sftpd (surfactant associated protein D)
- Rnf11 (ring finger protein 11)

Weak evidence from HITS-CLIP, PMID 23597149 (5):
Rhou, Samd7, Myo18b, Cd4, Srgap3

Weak evidence from HITS-CLIP, PMID 25083871 (7):
- Adam19 (ADAM metallopeptidase domain 19)
- Pdxdc1 (pyridoxal-dependent decarboxylase domain containing 1)
- Adgra1 (adhesion G protein-coupled receptor A1)
- Fgl2 (fibrinogen-like protein 2)
- Tgfb2 (transforming growth factor, beta 2)
- Il17rd (interleukin 17 receptor D)
- Lpin1 (lipin 1)

Weak evidence from Immunoblot, Immunocytochemistry, Immunohistochemistry, Immunoprecipitaion, qRT-PCR, PMID 26344767 (1):
Pde4d
